# N-acetylmuramate 1-kinase
EC 2.7.1.221
Class: Transferases > Transferring phosphorus-containing groups > Phosphotransferases with an alcohol group as acceptor
Systematic name: ATP:N-acetyl-D-muramate 1-phosphotransferase
Also called: amgK (gene name)

Reaction
* ATP + N-acetyl-D-muramate = ADP + N-acetyl-alpha-D-muramate 1-phosphate

Reactions in KEGG
* N-Acetylmuramate + ATP <=> N-Acetylmuramic acid alpha-1-phosphate + ADP (R11024)

Substrates
* ATP; N-acetyl-D-muramate

Products
* ADP; N-acetyl-alpha-D-muramate 1-phosphate

Pathways
* Amino sugar and nucleotide sugar metabolism (map00520)
* Metabolic pathways (map01100)

Comment
* The enzyme, characterized from Pseudomonas species, participates in a peptidoglycan salvage pathway.

Orthologs
* N-acetylmuramate 1-kinase (amgK, K07102)

History
* EC 2.7.1.221 created 2017

References
* Gisin J et al. A cell wall recycling shortcut that bypasses peptidoglycan de novo biosynthesis. Nat Chem Biol 9:491-3 (2013) PMID:23831760
